AMP biosynthesis via de novo pathway in Glaesserella parasuis serovar 5 (strain SH0165) (Haemophilus parasuis)

Class: Purine metabolism

Sub-pathway: AMP from IMP
Step 1 of 2: Adenylosuccinate synthetase, gene purA (HAPS_2160), UniProt B8F8E6, EC 6.3.4.4
  IMP + L-aspartate + GTP = N(6)-(1,2-dicarboxyethyl)-AMP + GDP + phosphate + 2 H(+) [RHEA:15753]
  Cofactors: Mg(2+)
  Location: Cytoplasm
  Evidence for the pathway: by sequence model
